MNXR176820: RXN-4603.c

Reaction: (Z)-phenylacetaldehyde oxime (MNXM1108059) + O2 (MNXM735438) + L-cysteine (MNXM738068) + 2 NADPH (MNXM738702) = S-(Phenylacetothiohydroximoyl)-L-cysteine (MNXM5924) + 2 NADP(+) (MNXM5) + 2 H2O (WATER)
Not balanced or not checked.

The same reaction in each source database:
- ModelSEED rxn23962 (RXN-4603.c): 2 NADPH + O2 + L-Cysteine + (Z)-Phenylacetaldehyde oxime = 2 H2O + 2 NADP + S-(Phenylacetothiohydroximoyl)-L-cysteine
